Regulon: YjiR regulon
Species: Pseudomonas aeruginosa PAO1
Database: RegPrecise 3
Regulator family: GntR/MocR
Regulator locus tag: PA2032
Regulog: YjiR - Pseudomonadaceae
Regulator type: Transcription factor
Size: 1 genes in 1 operons
Method: comparative genomics reconstruction; positions are relative to the first gene's start codon

Regulated operons:
Operon yjiS
  Site: TACAGAT-(17)-TTCAGGC-(13)-ATCTGTA-(23)-ACCTGTA at -144 (score 16.2)
  yjiS (PA2031): putative cytoplasmic protein of unknown function DUF1127
